MNXR148074: 6-phospho-beta-galactosidase

Reaction: alpha-D-galactose 6-phosphate (MNXM1103987) + an alcohol (MNXM730846) = a 6-phospho-beta-D-galactoside (MNXM96334) + H2O (WATER)
Not balanced or not checked.
EC numbers: 3.2.1.85 (6-phospho-beta-galactosidase)

The same reaction in each source database:
- MetaCyc 6-PHOSPHO-BETA-GALACTOSIDASE-RXN: a 6-phospho-beta-D-galactoside + H2O => D-galactopyranose 6-phosphate + an alcohol
